Pathway figure: FGFR Signaling Regulates Tumor Angiogenesis Through Endothelial Cell Activation and VEGF Crosstalk
Paper: FGFR Aberrations in Solid Tumors: Mechanistic Insights and Clinical Translation of Targeted Therapies. Zijie He, et al. Cancers (Basel). 2026 Jan;18(1). PMC12784690, F2
Text mining of the figure suggests these Homo sapiens genes: FGF2, FGF13, FGFR1, HSPG2, SDC2, MMP1, MMP2, MMP3, MMP7, MMP8, MMP9, MMP10, MMP11, MMP12, MMP13, MMP14, MMP15, MMP16, MMP17, MMP19, MMP20, MMP21, MMP23B, MMP24, MMP25, MMP26, MMP27, MMP28, TUBE1, FGFR2, FGFR3, FGFR4, FGFRL1, VEGFA, VEGFB, VEGFC, VEGFD, PGF, FGF1, FGF3, FGF4, FGF5, FGF6, FGF7, FGF8, FGF9, FGF10, FGF11, FGF12, FGF14, FGF16, FGF17, FGF18, FGF19, FGF20, FGF21, FGF22, FGF23

Caption: FGFR Signaling Regulates Tumor Angiogenesis Through Endothelial Cell Activation and VEGF Crosstalk. Upper panel: Tumor-derived FGF2 (green sphere) binds to FGFR1 (orange) and HSPG co-receptor (blue glycan chains) on endothelial cells, inducing receptor dimerization and autophosphorylation (marked as P). Activated FGFR1 triggers RAS-MAPK-ERK (red) and PI3K-AKT (blue) pathways, coordinately driving pro-angiogenic effects. Lower panel: FGFR-VEGF positive feedback loop amplifies angiogenic signaling. FGF2 (left, green sphere) activates FGFR to upregulate VEGF transcription and secretion. Secreted VEGF (right, red sphere) activates VEGFR, reciprocally enhancing FGF expression
